Organism: Mycobacterium tuberculosis H37Rv
Source: Abasy Atlas

Targets (4):
- kstR, HTH-type transcriptional regulator KstR: weak evidence
- desA3, stearoyl-CoA 9-desaturase: weak evidence
- Rv3230c, stearoyl-CoA 9-desaturase electron transfer partner: weak evidence
- fadE34, acyl-CoA dehydrogenase FadE34: weak evidence

Regulon: Rv1019 regulon
Regulator gene: transcriptional regulator
